Carbonyl Cyanide m-Chlorophenyl Hydrazone (part 1 of 2)
Homo sapiens, Comparative Toxicogenomics Database, MeSH D002258

Carbonyl Cyanide m-Chlorophenyl Hydrazone results in decreased expression of protein:
- FMC1, TIMM23 (PMID 29371327)
- COX4I1 (PMID 29660402)
- COX4I1 (PMID 27318970)
- HSPD1 (PMID 32142837)
- MT-ND1 (PMID 34481905)
- PRKN (PMID 28688199)

Carbonyl Cyanide m-Chlorophenyl Hydrazone results in increased phosphorylation of protein:
- ATM (PMID 29660402)
- BNIP3L (PMID 32142837)

Carbonyl Cyanide m-Chlorophenyl Hydrazone affects the localization of protein:
- CANX (PMID 28940366)
- PRKN (PMID 22872702)

Carbonyl Cyanide m-Chlorophenyl Hydrazone results in increased expression of protein modified form:
- CASP3, CASP9 (PMID 29241732)

Carbonyl Cyanide m-Chlorophenyl Hydrazone results in decreased expression of mRNA:
- CIRBP, RBM3 (PMID 15075239)

Carbonyl Cyanide m-Chlorophenyl Hydrazone results in decreased expression of protein modified form:
- DNM1L (PMID 28940366)

Carbonyl Cyanide m-Chlorophenyl Hydrazone results in decreased susceptibility to protein:
- LEP (PMID 11342529)

Carbonyl Cyanide m-Chlorophenyl Hydrazone results in increased expression of mRNA:
- LONP1 (PMID 28940366)

Carbonyl Cyanide m-Chlorophenyl Hydrazone results in increased lipidation of protein:
- MAP1LC3B (PMID 39442788)

Carbonyl Cyanide m-Chlorophenyl Hydrazone results in decreased expression of protein alternative form:
- OPA1 (PMID 28940366)

Carbonyl Cyanide m-Chlorophenyl Hydrazone results in increased expression of protein:
- PINK1 (PMID 27318970)

Carbonyl Cyanide m-Chlorophenyl Hydrazone results in increased stability of protein:
- PINK1 (PMID 26070385)

Carbonyl Cyanide m-Chlorophenyl Hydrazone affects the expression of protein alternative form:
- PRKN (PMID 28688199)

Interactions in context:
- Carbonyl Cyanide m-Chlorophenyl Hydrazone promotes the reaction [AMBRA1 protein binds to PRKN protein] (PMID 24879156)
- ATM protein affects the reaction [Carbonyl Cyanide m-Chlorophenyl Hydrazone results in decreased expression of COX4 protein] (PMID 29660402)
- Carbonyl Cyanide m-Chlorophenyl Hydrazone promotes the reaction [PINK1 protein binds to ATM protein] (PMID 29660402)
- BAG2 protein affects the reaction [Carbonyl Cyanide m-Chlorophenyl Hydrazone results in increased lipidation of MAP1LC3B protein] (PMID 39442788)
- BAG2 protein inhibits the reaction [Doxorubicin inhibits the reaction [Carbonyl Cyanide m-Chlorophenyl Hydrazone results in increased lipidation of MAP1LC3B protein]] (PMID 39442788)
- BECN1 protein inhibits the reaction [BECN1 protein affects the reaction [Carbonyl Cyanide m-Chlorophenyl Hydrazone affects the localization of PRKN protein]] (PMID 24879156)
- Carbonyl Cyanide m-Chlorophenyl Hydrazone promotes the reaction [BECN1 protein binds to PRKN protein] (PMID 24879156)
- BNIP3L protein affects the reaction [Carbonyl Cyanide m-Chlorophenyl Hydrazone results in decreased expression of COX4 protein] (PMID 32142837)
- BNIP3L protein affects the reaction [Carbonyl Cyanide m-Chlorophenyl Hydrazone results in decreased expression of HSPD1 protein] (PMID 32142837)
- Carbonyl Cyanide m-Chlorophenyl Hydrazone inhibits the reaction [[Adenosine Triphosphate co-treated with lipopolysaccharide, E coli O55-B5] results in increased cleavage of CASP1 protein] (PMID 33524445)
- DNM1L protein promotes the reaction [Carbonyl Cyanide m-Chlorophenyl Hydrazone results in increased expression of CASP3 protein modified form] (PMID 29241732)
- PGAM5 protein promotes the reaction [Carbonyl Cyanide m-Chlorophenyl Hydrazone results in increased expression of CASP3 protein modified form] (PMID 29241732)
- DNM1L protein promotes the reaction [Carbonyl Cyanide m-Chlorophenyl Hydrazone results in increased expression of CASP9 protein modified form] (PMID 29241732)
- Deoxyglucose inhibits the reaction [Carbonyl Cyanide m-Chlorophenyl Hydrazone results in decreased expression of COX4 protein] (PMID 34481905)
- Acetylcysteine inhibits the reaction [[mono-(2-ethylhexyl)phthalate co-treated with Carbonyl Cyanide m-Chlorophenyl Hydrazone] results in increased degradation of COX4I1 protein] (PMID 33161305)
- [mono-(2-ethylhexyl)phthalate co-treated with Carbonyl Cyanide m-Chlorophenyl Hydrazone] results in increased degradation of COX4I1 protein (PMID 33161305)
- PINK1 protein promotes the reaction [PRKN protein promotes the reaction [[mono-(2-ethylhexyl)phthalate co-treated with Carbonyl Cyanide m-Chlorophenyl Hydrazone] results in increased degradation of COX4I1 protein]] (PMID 33161305)
- PRKN protein promotes the reaction [[mono-(2-ethylhexyl)phthalate co-treated with Carbonyl Cyanide m-Chlorophenyl Hydrazone] results in increased degradation of COX4I1 protein] (PMID 33161305)
- [mono-(2-ethylhexyl)phthalate co-treated with Carbonyl Cyanide m-Chlorophenyl Hydrazone] affects the phosphorylation of DNM1L protein (PMID 33161305)
- [1-Methyl-4-phenylpyridinium co-treated with Carbonyl Cyanide m-Chlorophenyl Hydrazone] results in increased localization of EVA1A protein (PMID 36078115)
- [Carbonyl Cyanide m-Chlorophenyl Hydrazone results in increased expression of and affects the localization of PINK1 protein] promotes the reaction [FKBP5 protein binds to PINK1 protein] (PMID 30734931)
- bafilomycin A1 inhibits the reaction [Carbonyl Cyanide m-Chlorophenyl Hydrazone results in decreased expression of FMC1 protein] (PMID 29371327)
- Carbonyl Cyanide m-Chlorophenyl Hydrazone inhibits the reaction [[Cadmium Chloride results in increased abundance of Cadmium] which results in increased expression of HK2 protein] (PMID 34481905)
- [mono-(2-ethylhexyl)phthalate co-treated with Carbonyl Cyanide m-Chlorophenyl Hydrazone] results in decreased expression of HSPD1 protein (PMID 33161305)
- Carbonyl Cyanide m-Chlorophenyl Hydrazone inhibits the reaction [[Adenosine Triphosphate co-treated with lipopolysaccharide, E coli O55-B5] results in increased expression of IL1B mRNA] (PMID 33524445)
- Carbonyl Cyanide m-Chlorophenyl Hydrazone inhibits the reaction [SQSTM1 protein binds to KEAP1 protein] (PMID 30715550)
- [Carbonyl Cyanide m-Chlorophenyl Hydrazone inhibits the reaction [SQSTM1 protein binds to KEAP1 protein]] promotes the reaction [KEAP1 protein binds to NFE2L2 protein] (PMID 30715550)
- [[Carbonyl Cyanide m-Chlorophenyl Hydrazone inhibits the reaction [SQSTM1 protein binds to KEAP1 protein]] promotes the reaction [KEAP1 protein binds to NFE2L2 protein]] which results in decreased activity of NFE2L2 protein (PMID 30715550)
- Carbonyl Cyanide m-Chlorophenyl Hydrazone inhibits the reaction [[Cadmium Chloride results in increased abundance of Cadmium] which results in increased expression of LDHA protein] (PMID 34481905)
- Carbonyl Cyanide m-Chlorophenyl Hydrazone inhibits the reaction [LEP protein results in increased chemical synthesis of Reactive Oxygen Species] (PMID 11342529)
- Doxorubicin inhibits the reaction [Carbonyl Cyanide m-Chlorophenyl Hydrazone results in increased lipidation of MAP1LC3B protein] (PMID 39442788)
- Acetylcysteine inhibits the reaction [[mono-(2-ethylhexyl)phthalate co-treated with Carbonyl Cyanide m-Chlorophenyl Hydrazone] results in increased degradation of MFN1 protein] (PMID 33161305)
- [mono-(2-ethylhexyl)phthalate co-treated with Carbonyl Cyanide m-Chlorophenyl Hydrazone] results in increased degradation of MFN1 protein (PMID 33161305)
- PINK1 protein promotes the reaction [PRKN protein promotes the reaction [[mono-(2-ethylhexyl)phthalate co-treated with Carbonyl Cyanide m-Chlorophenyl Hydrazone] results in increased degradation of MFN1 protein]] (PMID 33161305)
- PRKN protein promotes the reaction [[mono-(2-ethylhexyl)phthalate co-treated with Carbonyl Cyanide m-Chlorophenyl Hydrazone] results in increased degradation of MFN1 protein] (PMID 33161305)
- Acetylcysteine inhibits the reaction [[mono-(2-ethylhexyl)phthalate co-treated with Carbonyl Cyanide m-Chlorophenyl Hydrazone] results in increased degradation of MFN2 protein] (PMID 33161305)
- Carbonyl Cyanide m-Chlorophenyl Hydrazone results in decreased expression of and affects the localization of MFN2 protein (PMID 28940366)
- [mono-(2-ethylhexyl)phthalate co-treated with Carbonyl Cyanide m-Chlorophenyl Hydrazone] results in increased degradation of MFN2 protein (PMID 33161305)
- PINK1 protein promotes the reaction [PRKN protein promotes the reaction [[mono-(2-ethylhexyl)phthalate co-treated with Carbonyl Cyanide m-Chlorophenyl Hydrazone] results in increased degradation of MFN2 protein]] (PMID 33161305)
- PRKN protein promotes the reaction [[mono-(2-ethylhexyl)phthalate co-treated with Carbonyl Cyanide m-Chlorophenyl Hydrazone] results in increased degradation of MFN2 protein] (PMID 33161305)
- Deoxyglucose inhibits the reaction [Carbonyl Cyanide m-Chlorophenyl Hydrazone results in decreased expression of ND1 protein] (PMID 34481905)
- Carbonyl Cyanide m-Chlorophenyl Hydrazone inhibits the reaction [[Adenosine Triphosphate co-treated with lipopolysaccharide, E coli O55-B5] results in increased expression of NLRP3 protein] (PMID 33524445)
- Carbonyl Cyanide m-Chlorophenyl Hydrazone promotes the reaction [PIK3C3 protein binds to PRKN protein] (PMID 24879156)
- Acetylcysteine inhibits the reaction [[mono-(2-ethylhexyl)phthalate co-treated with Carbonyl Cyanide m-Chlorophenyl Hydrazone] results in increased expression of PINK1 protein] (PMID 33161305)
- [Carbonyl Cyanide m-Chlorophenyl Hydrazone co-treated with PRKN protein] results in increased expression of PINK1 protein (PMID 28673964)
- Carbonyl Cyanide m-Chlorophenyl Hydrazone results in increased expression of and affects the localization of PINK1 protein (PMID 30734931)
- Carbonyl Cyanide m-Chlorophenyl Hydrazone results in increased expression of and results in increased phosphorylation of PINK1 protein (PMID 29660402)
- [mono-(2-ethylhexyl)phthalate co-treated with Carbonyl Cyanide m-Chlorophenyl Hydrazone] results in increased expression of PINK1 protein (PMID 33161305)
- PINK1 protein promotes the reaction [[[mono-(2-ethylhexyl)phthalate co-treated with Carbonyl Cyanide m-Chlorophenyl Hydrazone] affects the localization of and results in increased activity of and results in increased ubiquitination of PRKN protein] which results in increased degradation of PRKN protein] (PMID 33161305)
- PINK1 protein promotes the reaction [PRKN protein promotes the reaction [[mono-(2-ethylhexyl)phthalate co-treated with Carbonyl Cyanide m-Chlorophenyl Hydrazone] results in increased degradation of TIMM23 protein]] (PMID 33161305)
- PINK1 protein promotes the reaction [PRKN protein promotes the reaction [[mono-(2-ethylhexyl)phthalate co-treated with Carbonyl Cyanide m-Chlorophenyl Hydrazone] results in increased degradation of TOMM20 protein]] (PMID 33161305)
- PINK1 protein promotes the reaction [PRKN protein promotes the reaction [[mono-(2-ethylhexyl)phthalate co-treated with Carbonyl Cyanide m-Chlorophenyl Hydrazone] results in increased degradation of VDAC1 protein]] (PMID 33161305)
- Carbonyl Cyanide m-Chlorophenyl Hydrazone inhibits the reaction [[Cadmium Chloride results in increased abundance of Cadmium] which results in increased expression of PKM protein] (PMID 34481905)
- Acetylcysteine inhibits the reaction [[mono-(2-ethylhexyl)phthalate co-treated with Carbonyl Cyanide m-Chlorophenyl Hydrazone] affects the localization of and results in increased ubiquitination of PRKN protein] (PMID 33161305)
- [mono-(2-ethylhexyl)phthalate co-treated with Carbonyl Cyanide m-Chlorophenyl Hydrazone] affects the localization of and results in increased activity of and results in increased ubiquitination of PRKN protein (PMID 33161305)
- [[mono-(2-ethylhexyl)phthalate co-treated with Carbonyl Cyanide m-Chlorophenyl Hydrazone] affects the localization of and results in increased activity of and results in increased ubiquitination of PRKN protein] which results in increased degradation of PRKN protein (PMID 33161305)
- PRKN protein promotes the reaction [[mono-(2-ethylhexyl)phthalate co-treated with Carbonyl Cyanide m-Chlorophenyl Hydrazone] results in increased degradation of TIMM23 protein] (PMID 33161305)
- PRKN protein promotes the reaction [[mono-(2-ethylhexyl)phthalate co-treated with Carbonyl Cyanide m-Chlorophenyl Hydrazone] results in increased degradation of TOMM20 protein] (PMID 33161305)
- PRKN protein promotes the reaction [[mono-(2-ethylhexyl)phthalate co-treated with Carbonyl Cyanide m-Chlorophenyl Hydrazone] results in increased degradation of VDAC1 protein] (PMID 33161305)
- Tretinoin affects the reaction [Carbonyl Cyanide m-Chlorophenyl Hydrazone affects the expression of PRKN protein alternative form] (PMID 28688199)
- Carbonyl Cyanide m-Chlorophenyl Hydrazone inhibits the reaction [Glucose results in increased expression of PTGS2 mRNA] (PMID 14514642)
- Carbonyl Cyanide m-Chlorophenyl Hydrazone inhibits the reaction [Glucose results in increased expression of PTGS2 protein] (PMID 14514642)
- Carbonyl Cyanide m-Chlorophenyl Hydrazone inhibits the reaction [[Cadmium Chloride results in increased abundance of Cadmium] which results in increased expression of SLC2A1 protein] (PMID 34481905)
- Carbonyl Cyanide m-Chlorophenyl Hydrazone inhibits the reaction [[Cadmium Chloride results in increased abundance of Cadmium] which results in decreased expression of SQSTM1 protein] (PMID 34481905)
- Acetylcysteine inhibits the reaction [[mono-(2-ethylhexyl)phthalate co-treated with Carbonyl Cyanide m-Chlorophenyl Hydrazone] results in increased degradation of TIMM23 protein] (PMID 33161305)
- [Diethylhexyl Phthalate co-treated with Carbonyl Cyanide m-Chlorophenyl Hydrazone] results in increased degradation of TIMM23 protein (PMID 33161305)
- [mono-(2-ethylhexyl)phthalate co-treated with Carbonyl Cyanide m-Chlorophenyl Hydrazone] results in increased degradation of TIMM23 protein (PMID 33161305)
- Acetylcysteine inhibits the reaction [[mono-(2-ethylhexyl)phthalate co-treated with Carbonyl Cyanide m-Chlorophenyl Hydrazone] results in increased degradation of TOMM20 protein] (PMID 33161305)
- [Diethylhexyl Phthalate co-treated with Carbonyl Cyanide m-Chlorophenyl Hydrazone] results in increased degradation of TOMM20 protein (PMID 33161305)
- [mono-(2-ethylhexyl)phthalate co-treated with Carbonyl Cyanide m-Chlorophenyl Hydrazone] results in increased degradation of TOMM20 protein (PMID 33161305)
- Acetylcysteine inhibits the reaction [[mono-(2-ethylhexyl)phthalate co-treated with Carbonyl Cyanide m-Chlorophenyl Hydrazone] results in increased degradation of VDAC1 protein] (PMID 33161305)
- [Diethylhexyl Phthalate co-treated with Carbonyl Cyanide m-Chlorophenyl Hydrazone] results in increased degradation of VDAC1 protein (PMID 33161305)
- [mono-(2-ethylhexyl)phthalate co-treated with Carbonyl Cyanide m-Chlorophenyl Hydrazone] results in increased degradation of VDAC1 protein (PMID 33161305)

Effects on cell and tissue processes:
- Carbonyl Cyanide m-Chlorophenyl Hydrazone results in increased aerobic respiration, in Mammary Glands, Human, Cell Line, Tumor (PMID 27554043)
- [ABT-737 co-treated with Carbonyl Cyanide m-Chlorophenyl Hydrazone co-treated with PRKN protein] results in increased apoptotic process, in HeLa Cells (PMID 28673964)
- [MCL1 protein affects the reaction [[Carbonyl Cyanide m-Chlorophenyl Hydrazone co-treated with PRKN protein] results in increased mitophagy]] which results in increased apoptotic process, in HeLa Cells (PMID 28673964)
- BAG2 protein affects the reaction [Carbonyl Cyanide m-Chlorophenyl Hydrazone results in increased autophagosome organization], in Myocytes, Cardiac, Cell Line, Transformed (PMID 39442788)
- BAG2 protein inhibits the reaction [Doxorubicin inhibits the reaction [Carbonyl Cyanide m-Chlorophenyl Hydrazone results in increased autophagosome organization]], in Myocytes, Cardiac, Cell Line, Transformed (PMID 39442788)
- Carbonyl Cyanide m-Chlorophenyl Hydrazone results in increased autophagosome organization, in Myocytes, Cardiac, Cell Line, Transformed (PMID 39442788)
- Doxorubicin inhibits the reaction [Carbonyl Cyanide m-Chlorophenyl Hydrazone results in increased autophagosome organization], in Myocytes, Cardiac, Cell Line, Transformed (PMID 39442788)
- Carbonyl Cyanide m-Chlorophenyl Hydrazone inhibits the reaction [[Vorinostat results in increased abundance of Reactive Oxygen Species] which results in increased cell death], in T-Lymphocytes, Cell Line, Tumor (PMID 11535817)
- Carbonyl Cyanide m-Chlorophenyl Hydrazone results in decreased cell growth, in Neurons, Cell Line, Tumor (PMID 28688199)
- [Tretinoin results in decreased susceptibility to Carbonyl Cyanide m-Chlorophenyl Hydrazone] inhibits the reaction [Carbonyl Cyanide m-Chlorophenyl Hydrazone results in decreased cell growth], in Neurons, Cell Line, Tumor (PMID 28688199)
- Carbonyl Cyanide m-Chlorophenyl Hydrazone results in decreased cell population proliferation, in Hep G2 Cells (PMID 24189122)
- Carbonyl Cyanide m-Chlorophenyl Hydrazone results in decreased cell population proliferation, in Hepatocytes, Cells, Cultured (PMID 24189122)
- Carbonyl Cyanide m-Chlorophenyl Hydrazone results in increased cellular respiration, in Brain, Astrocytes, Cell Line, Tumor, Mitochondria (PMID 28567457)
- linalool inhibits the reaction [Carbonyl Cyanide m-Chlorophenyl Hydrazone results in increased cellular respiration], in Brain, Astrocytes, Cell Line, Tumor, Mitochondria (PMID 28567457)
- SIRT3 protein inhibits the reaction [linalool inhibits the reaction [Carbonyl Cyanide m-Chlorophenyl Hydrazone results in increased cellular respiration]], in Brain, Astrocytes, Cell Line, Tumor, Mitochondria (PMID 28567457)
- Carbonyl Cyanide m-Chlorophenyl Hydrazone results in increased establishment of protein localization to mitochondrion, in HeLa Cells (PMID 28673964)
- [Carbonyl Cyanide m-Chlorophenyl Hydrazone results in increased establishment of protein localization to mitochondrion] which affects the localization of PRKN protein, in HeLa Cells (PMID 28673964)
- Carbonyl Cyanide m-Chlorophenyl Hydrazone results in decreased maintenance of protein location in mitochondrion, in Hepatocytes, Cell Line, Tumor (PMID 28940366)
- [Carbonyl Cyanide m-Chlorophenyl Hydrazone results in decreased maintenance of protein location in mitochondrion] which affects the localization of MFN2 protein, in Hepatocytes, Cell Line, Tumor (PMID 28940366)
